CTP biosynthesis via de novo pathway in Burkholderia pseudomallei (strain 1710b)

Class: Pyrimidine metabolism

Sub-pathway: UDP from UMP (UMPK route)
Step 1 of 1: Uridylate kinase, gene pyrH (BURPS1710b_2581), UniProt Q3JR30, EC 2.7.4.22
  UMP + ATP = UDP + ADP [RHEA:24400]
  Regulation: Inhibited by UTP.
  Location: Cytoplasm
  Function: Catalyzes the reversible phosphorylation of UMP to UDP.
  Evidence for the pathway: by sequence model

Sub-pathway: CTP from UDP
Step 2 of 2: CTP synthase, gene pyrG (BURPS1710b_2713), UniProt Q3JQQ4, EC 6.3.4.2
  UTP + L-glutamine + ATP + H2O = CTP + L-glutamate + ADP + phosphate + 2 H(+) [RHEA:26426]
  L-glutamine + H2O = L-glutamate + NH4(+) [RHEA:15889]
  UTP + NH4(+) + ATP = CTP + ADP + phosphate + 2 H(+) [RHEA:16597]
  Regulation: Allosterically activated by GTP, when glutamine is the substrate; GTP has no effect on the reaction when ammonia is the substrate. The allosteric effector GTP functions by stabilizing the protein conformation that binds the tetrahedral intermediate(s) formed during glutamine hydrolysis. Inhibited by the product CTP, via allosteric rather than competitive inhibition.
  Function: Catalyzes the ATP-dependent amination of UTP to CTP with either L-glutamine or ammonia as the source of nitrogen. Regulates intracellular CTP levels through interactions with the four ribonucleotide triphosphates.
  Evidence for the pathway: by sequence model
